MNXR159561: Hexanoyl acyl carrier proteinmalonyl acyl carrier protein C acyltransferase

Reaction: 3 Oxooctanoyl acyl carrier protein + Acyl carrier Protein + CO2 = Malonyl acyl carrier protein + Hexanoyl acyl carrier protein
Not balanced or not checked.
Compounds:
- 3 Oxooctanoyl acyl carrier protein (MNXM1091930; biggM:3oxocacp)
- Acyl carrier Protein (MNXM1092519; biggM:acp)
- CO2 (MNXM13; chebi:16526), CO2, charge 0, SMILES O=C=O
- Malonyl acyl carrier protein (MNXM1093341; biggM:malacp)
- Hexanoyl acyl carrier protein (MNXM742037; biggM:hexacp), C17H31N2O8PS*, charge -1, SMILES [*]OP(=O)([O-])OCC(C)(C)C(O)C(=O)NCCC(=O)NCCSC(=O)CCCCC

The same reaction in each source database:
- BiGG MCMAT3 (Hexanoyl acyl carrier proteinmalonyl acyl carrier protein C acyltransferase): CO2 CO2 + 3 Oxooctanoyl acyl carrier protein + Acyl carrier Protein = H+ + Hexanoyl acyl carrier protein + Malonyl acyl carrier protein
